Pathway figure: An Integrated Analysis of the Response of Colorectal Adenocarcinoma Caco-2 Cells to X-Ray Exposure
Paper: An Integrated Analysis of the Response of Colorectal Adenocarcinoma Caco-2 Cells to X-Ray Exposure. Isabella Guardamagna, et al. Front Oncol. 2021;11:688919. PMC8209426, F10
Possible Homo sapiens genes, matched automatically to the figure's text: ATM, FOXM1, MYT1, WEE1
Possible Mus musculus genes, matched automatically to the figure's text: Atm, Ccnb1, Foxm1, Myt1, Wee1

Caption: Pathway scheme of Caco-2 response to X-rays. Illustration with the proposed reconstruction of the chain of events started by radiation exposure of Caco-2 cells at a molecular level, starting from initial DNA damage and including several proteins involved in cell cycle regulation, particularly focusing on the G2/M transition. Illustration created with BioRender.com.
